Peptidoglycan biosynthesis in Coxiella burnetii (strain RSA 493 / Nine Mile phase I)

Class: Cell wall biogenesis

Member: D-alanine--D-alanine ligase, gene ddl (CBU_1338), UniProt Q83BZ9, EC 6.3.2.4
  2 D-alanine + ATP = D-alanyl-D-alanine + ADP + phosphate + H(+) [RHEA:11224]
  Cofactors: Mg(2+), Mn(2+)
  Location: Cytoplasm
  Evidence for the pathway: by sequence model
Member: Probable peptidoglycan glycosyltransferase FtsW, gene ftsW (CBU_0132), UniProt Q9XCY0, EC 2.4.99.28
  [GlcNAc-(1->4)-Mur2Ac(oyl-L-Ala-gamma-D-Glu-L-Lys-D-Ala-D-Ala)](n)-di-trans,octa-cis-undecaprenyl diphosphate + beta-D-GlcNAc-(1->4)-Mur2Ac(oyl-L-Ala-gamma-D-Glu-L-Lys-D-Ala-D-Ala)-di-trans,octa-cis-undecaprenyl diphosphate = [GlcNAc-(1->4)-Mur2Ac(oyl-L-Ala-gamma-D-Glu-L-Lys-D-Ala-D-Ala)](n+1)-di-trans,octa-cis-undecaprenyl diphosphate + di-trans,octa-cis-undecaprenyl diphosphate + H(+) [RHEA:23708]
  Location: Cell inner membrane; Multi-pass membrane protein
  Evidence for the pathway: by sequence model
Member: Phospho-N-acetylmuramoyl-pentapeptide-transferase, gene mraY (CBU_0125), UniProt Q83F26, EC 2.7.8.13
  UDP-N-acetyl-alpha-D-muramoyl-L-alanyl-gamma-D-glutamyl-meso-2,6-diaminopimeloyl-D-alanyl-D-alanine + di-trans,octa-cis-undecaprenyl phosphate = di-trans,octa-cis-undecaprenyl diphospho-N-acetyl-alpha-D-muramoyl-L-alanyl-D-glutamyl-meso-2,6-diaminopimeloyl-D-alanyl-D-alanine + UMP [RHEA:28386]
  Cofactors: Mg(2+)
  Location: Cell inner membrane; Multi-pass membrane protein
  Evidence for the pathway: by sequence model
Member: UDP-N-acetylglucosamine 1-carboxyvinyltransferase, gene murA (CBU_0751), UniProt Q83DI0, EC 2.5.1.7
  phosphoenolpyruvate + UDP-N-acetyl-alpha-D-glucosamine = UDP-N-acetyl-3-O-(1-carboxyvinyl)-alpha-D-glucosamine + phosphate [RHEA:18681]
  Location: Cytoplasm
  Function: Cell wall formation. Adds enolpyruvyl to UDP-N-acetylglucosamine.
  Evidence for the pathway: by sequence model
Member: UDP-N-acetylenolpyruvoylglucosamine reductase, gene murB (CBU_0137), UniProt Q83F16, EC 1.3.1.98
  UDP-N-acetyl-alpha-D-muramate + NADP(+) = UDP-N-acetyl-3-O-(1-carboxyvinyl)-alpha-D-glucosamine + NADPH + H(+) [RHEA:12248]
  Cofactors: FAD
  Location: Cytoplasm
  Function: Cell wall formation.
  Evidence for the pathway: by sequence model
Member: UDP-N-acetylmuramate--L-alanine ligase, gene murC (CBU_0136), UniProt Q83F17, EC 6.3.2.8
  UDP-N-acetyl-alpha-D-muramate + L-alanine + ATP = UDP-N-acetyl-alpha-D-muramoyl-L-alanine + ADP + phosphate + H(+) [RHEA:23372]
  Location: Cytoplasm
  Evidence for the pathway: by sequence model
Member: UDP-N-acetylmuramoylalanine--D-glutamate ligase, gene murD (CBU_0131), UniProt Q83F20, EC 6.3.2.9
  UDP-N-acetyl-alpha-D-muramoyl-L-alanine + D-glutamate + ATP = UDP-N-acetyl-alpha-D-muramoyl-L-alanyl-D-glutamate + ADP + phosphate + H(+) [RHEA:16429]
  Location: Cytoplasm
  Function: Cell wall formation. Catalyzes the addition of glutamate to the nucleotide precursor UDP-N-acetylmuramoyl-L-alanine (UMA).
  Evidence for the pathway: by sequence model
Member: UDP-N-acetylmuramoyl-L-alanyl-D-glutamate--2,6-diaminopimelate ligase, gene murE (CBU_0123), UniProt Q83F28, EC 6.3.2.13
  UDP-N-acetyl-alpha-D-muramoyl-L-alanyl-D-glutamate + meso-2,6-diaminopimelate + ATP = UDP-N-acetyl-alpha-D-muramoyl-L-alanyl-gamma-D-glutamyl-meso-2,6-diaminopimelate + ADP + phosphate + H(+) [RHEA:23676]
  Cofactors: Mg(2+)
  Location: Cytoplasm
  Function: Catalyzes the addition of meso-diaminopimelic acid to the nucleotide precursor UDP-N-acetylmuramoyl-L-alanyl-D-glutamate (UMAG) in the biosynthesis of bacterial cell-wall peptidoglycan.
  Evidence for the pathway: by sequence model
Member: UDP-N-acetylglucosamine--N-acetylmuramyl-(pentapeptide) pyrophosphoryl-undecaprenol N-acetylglucosamine transferase, gene murG (CBU_0135), UniProt Q820X3, EC 2.4.1.227
  di-trans,octa-cis-undecaprenyl diphospho-N-acetyl-alpha-D-muramoyl-L-alanyl-D-glutamyl-meso-2,6-diaminopimeloyl-D-alanyl-D-alanine + UDP-N-acetyl-alpha-D-glucosamine = di-trans,octa-cis-undecaprenyl diphospho-[N-acetyl-alpha-D-glucosaminyl-(1->4)]-N-acetyl-alpha-D-muramoyl-L-alanyl-D-glutamyl-meso-2,6-diaminopimeloyl-D-alanyl-D-alanine + UDP + H(+) [RHEA:31227]
  Location: Cell inner membrane; Peripheral membrane protein; Cytoplasmic side
  Function: Cell wall formation. Catalyzes the transfer of a GlcNAc subunit on undecaprenyl-pyrophosphoryl-MurNAc-pentapeptide (lipid intermediate I) to form undecaprenyl-pyrophosphoryl-MurNAc-(pentapeptide)GlcNAc (lipid intermediate II).
  Evidence for the pathway: by sequence model
